norbaeocystin + S-adenosyl-L-methionine = baeocystin + S-adenosyl-L-homocysteine + H(+)
Rhea reaction RHEA:55572

Participants:
- norbaeocystin [norbaeocystin(1−)]: CHEBI:139070; formula C10H12N2O4P, charge -1; SMILES [NH3+]CCc1c[nH]c2cccc(OP(=O)([O-])[O-])c12
- S-adenosyl-L-methionine [S-adenosyl-L-methionine zwitterion]: CHEBI:59789; formula C15H23N6O5S, charge 1; SMILES C[S+](CC[C@H]([NH3+])C(=O)[O-])C[C@H]1O[C@@H](n2cnc3c(N)ncnc32)[C@H](O)[C@@H]1O
- baeocystin [baeocystin(1−)]: CHEBI:139071; formula C11H14N2O4P, charge -1; SMILES C[NH2+]CCc1c[nH]c2cccc(OP(=O)([O-])[O-])c12
- S-adenosyl-L-homocysteine [S-adenosyl-L-homocysteine zwitterion]: CHEBI:57856; formula C14H20N6O5S, charge 0; SMILES Nc1ncnc2c1ncn2[C@@H]1O[C@H](CSCC[C@H]([NH3+])C(=O)[O-])[C@@H](O)[C@H]1O
- H(+) [hydron]: CHEBI:15378; formula H, charge 1; SMILES [H+]
Reaction SMILES (left to right): [NH3+]CCC1=CNC2=C1C(OP(=O)([O-])[O-])=CC=C2.C[S+](CC[C@H]([NH3+])C(=O)[O-])C[C@H]1O[C@@H](N2C=NC3=C2N=CN=C3N)[C@H](O)[C@@H]1O>>C[NH2+]CCC1=CNC2=C1C(OP(=O)([O-])[O-])=CC=C2.NC1=NC=NC2=C1N=CN2[C@@H]1O[C@H](CSCC[C@H]([NH3+])C(=O)[O-])[C@@H](O)[C@H]1O.[H+]
Status: approved, chemically balanced.
Cross-references: MetaCyc RXN-19091; KEGG R11935
Comment: RHEA:55572 part of RHEA:55568

Enzymes curated in Swiss-Prot (2 proteins, 2 organisms):
- Psilocybe cubensis (Psychedelic mushroom) (Stropharia cubensis): psiM, Psilocybin synthase (P0DPA9; physiological direction left-to-right; experimental; PMID:28763571, PMID:31150155, PMID:38548735, PMID:39413044)
- Psilocybe cyanescens: psiM, Psilocybin synthase (A0A286LEZ7; physiological direction left-to-right; by similarity)

Literature: PMID:28763571, PMID:39413044, PMID:31150155
